Centrin-2 (gene CETN2, UniProt Q2TBN3, BMDBP02805)

Organism: Bos taurus
Type: enzyme
General function: Involved in calcium ion binding
Specific function: Plays a fundamental role in microtubule organizing center structure and function. Required for centriole duplication and correct spindle formation. Has a role in regulating cytokinesis and genome stability via cooperation with CALM1 and CCP110 (By similarity).; FUNCTION: Involved in global genome nucleotide excision repair (GG-NER) by acting as component of the XPC complex. Cooperatively with RAD23B appears to stabilize XPC. In vitro, stimulates DNA binding of the XPC:RAD23B dimer (By similarity).; FUNCTION: The XPC complex is proposed to represent the first factor bound at the sites of DNA damage and together with other core recognition factors, XPA, RPA and the TFIIH complex, is part of the pre-incision (or initial recognition) complex. The XPC complex recognizes a wide spectrum of damaged DNA characterized by distortions of the DNA helix such as single-stranded loops, mismatched bubbles or single-stranded overhangs. The orientation of XPC complex binding appears to be crucial for inducing a productive NER. XPC complex is proposed to recognize and to interact with unpaired bases on the undamaged DNA strand which is followed by recruitment of the TFIIH complex and subsequent scanning for lesions in the opposite strand in a 5'-to-3' direction by the NER machinery. Cyclobutane pyrimidine dimers (CPDs) which are formed upon UV-induced DNA damage esacpe detection by the XPC complex due to a low degree of structural perurbation. Instead they are detected by the UV-DDB complex which in turn recruits and cooperates with the XPC complex in the respective DNA repair (By similarity).; FUNCTION: Component of the TREX-2 complex (transcription and export complex 2), composed of at least ENY2, GANP, PCID2, SEM1, and either centrin CETN2 or CETN3. The TREX-2 complex functions in docking export-competent ribonucleoprotein particles (mRNPs) to the nuclear entrance of the nuclear pore complex (nuclear basket). TREX-2 participates in mRNA export and accurate chromatin positioning in the nucleus by tethering genes to the nuclear periphery.

Associated metabolites:
Calcium